Alternative pathway pathogen cell-bound C3 convertase complex C3bBbP
Organism: Homo sapiens
Complex Portal accession: CPX-5602
Assembly: Heterotetramer

A serine-type endopeptidase complex of the alternative pathway of complement activation of the innate immune system. Cleaves Complement C3 precurser (P01024) into anaphylatoxin C3A (P01024-PRO_0000005910) and nascent convertase core-component C3b (CPX-973). Only occurs bound to pathogen cells and binds to target cells via its reactive thioester moiety. Properdin-binding stablises C3bBb convertase (CPX-5601) and prevents its inactivation by Factor H (P08603). Lack of protection, due to familial mutations in the complement genes or the presence of autoantibodies against regulators has been linked to atypical hemolytic uremic syndrome (aHUS) and C3 glomerulopathies (C3G) in kidneys and age-related macular degeneration (AMD) in eyes. Conditions of chronic and acute inflammations, as in rheumatoid arthritis, strokes, and heart attacks, become aggravated by complement activation against the disturbed tissue.

Properties: The alternative pathway is continuously activated at a low level. C3 precursor is first processed by the removal of 4 Arg residues and spontaneous hydrolysis due to the breakdown of the internal thioester bond forms C3(H2O) (disulfide bonded P01024-PRO_0000005909 & P01024-PRO_0000005908). C3(H2O) subsequently binds factor B that is cleaved by Factor D (P00746) into 2 fragments: CFBa and CFBb. CFBb, a serine protease, then combines with complement factor C3(H2O) or C3b to generate the C3 or C5 convertases. Proteolytic cleavage of C3 to C3b is accompanied by large conformational changes that result in the exposure of cryptic binding sites required for convertase assembly and regulation. This includes a significant movement of the thioester-bond-containing domain through which C3b attaches to target surfaces.

Gene Ontology: cytoplasmic side of Golgi membrane (GO:0098548); serine-type endopeptidase activity (GO:0004252); positive regulation of opsonization (GO:1903028); complement activation (GO:0006956); positive regulation of immune response (GO:0050778)

Components:
the complex Alternative pathway C3 convertase complex C3bBb (CPX-5601), 5 copies
CFP (Properdin, UniProt P27918), 2 copies

All protein subunits: C3, CFB, CFP
Disease: Complement component 3 (C3) deficiency [MONDO:0013417]: a rare, autosomal recessive defect of the complement classical pathway. Patients develop recurrent, severe, pyogenic infections because of ineffective opsonization of pathogens. Some patients may also develop autoimmune disorders, such as arthralgia and vasculitic rashes, lupus-like syndrome and membranoproliferative glomerulonephritis.; Atypical hemolytic-uremic syndrome with C3 anomaly [MONDO:0016244 & MONDO:0013043]: an autosomal dominant, atypical form of hemolytic-uremic syndrome (aHUS, a thrombotic microangiopathy) characterized by mechanical hemolytic anemia, thrombocytopenia, and renal dysfunction.; Age-related macular degeneration [EFO:0001365]: age-related macular degeneration usually in older adults which results in a loss of vision in the center of the visual field (the macula lutea) because of damage to the retina. Manifests as ophthalmoscopically visible yellowish accumulations of protein and lipid that lie beneath the retinal pigment epithelium and within an elastin-containing structure known as Bruch membrane. Occurs in dry and wet forms. Most common cause of irreversible vision loss in the developed world.
EC: 3.4.21.47
Reactome: R-HSA-173752
Evidence: biological system reconstruction evidence based on inference from background scientific knowledge used in manual assertion (ECO:0005547)
References: PMID 27782331, PMID 27031863, PMID 2909614, PMID 16301317, PMID 23901101, PMID 26489954